2-dehydrotetronate isomerase
Rhea reaction RHEA:52564

Enzyme classification: EC 5.3.1.35, 2-dehydrotetronate isomerase
Equation: 2-dehydro-L-erythronate = 3-dehydro-L-erythronate
Left side:
- 2-dehydro-L-erythronate [(S)-3,4-dihydroxy-2-oxobutanoate]: CHEBI:136669; formula C4H5O5, charge -1; SMILES O=C([O-])C(=O)[C@@H](O)CO
Right side:
- 3-dehydro-L-erythronate [(S)-2,4-dihydroxy-3-oxobutanoate]: CHEBI:136670; formula C4H5O5, charge -1; SMILES O=C([O-])[C@@H](O)C(=O)CO
Reaction SMILES (left to right): O=C([O-])C(=O)[C@@H](O)CO>>O=C([O-])[C@@H](O)C(=O)CO
Status: approved, chemically balanced.
Cross-references: MetaCyc RXN-18592

Enzymes curated in Swiss-Prot (4 proteins, 4 organisms):
- Cupriavidus necator (strain ATCC 17699 / DSM 428 / KCTC 22496 / NCIMB 10442 / H16 / Stanier 337) (Ralstonia eutropha): otnI, 2-oxo-tetronate isomerase (Q0KBD1; experimental; PMID:27402745)
- Haemophilus influenzae (strain ATCC 51907 / DSM 11121 / KW20 / Rd): otnI, 2-oxo-tetronate isomerase (Q57151; experimental; PMID:27402745)
- Pectobacterium atrosepticum (strain SCRI 1043 / ATCC BAA-672) (Erwinia carotovora subsp. atroseptica): otnI, 2-oxo-tetronate isomerase (Q6CZ23; experimental; PMID:27402745)
- Escherichia coli (strain K12): otnI, 2-oxo-tetronate isomerase (Q46891; by similarity)

Literature: PMID:27402745
